Regulon: BirA regulon
Species: Bacillus subtilis subsp. subtilis str. 168
Database: RegPrecise 3
Biological process: Biotin biosynthesis
Effector: Biotin
Regulator family: BirA
Regulator locus tag: BSU22440
Regulog: BirA - Bacillales
Regulator type: Transcription factor
Regulation mode: repressor
Size: 10 genes in 3 operons
Method: comparative genomics reconstruction; positions are relative to the first gene's start codon

Regulated operons:
- bioY1. Site: TTGTTAAC-(15)-GTTGACAA at -87 (score 8.7). Genes: bioY1 (BSU32030): Substrate-specific component BioY of biotin ECF transporter.
- bioY2-yhfT-yhfS. Site: ATGTAAAC-(15)-GTTGACAT at -88 (score 8.5). Genes: bioY2 (BSU10370): Substrate-specific component BioY of biotin ECF transporter; yhfT (BSU10360): Long-chain-fatty-acid--CoA ligase (EC 6.2.1.3); yhfS (BSU10350): Acetyl-CoA acetyltransferase (EC 2.3.1.9).
- bioW-bioA-bioF-bioD-bioB-bioI. Site: TTGTTAAC-(15)-GTTAACAA at -85 (score 8.8). Genes: bioW (BSU30240): Pimeloyl-CoA synthase (EC 6.2.1.14); bioA (BSU30230): Adenosylmethionine-8-amino-7-oxononanoate aminotransferase (EC 2.6.1.62); bioF (BSU30220): 8-amino-7-oxononanoate synthase (EC 2.3.1.47); bioD (BSU30210): Dethiobiotin synthetase (EC 6.3.3.3); bioB (BSU30200): Biotin synthase (EC 2.8.1.6); bioI (BSU30190): Biotin biosynthesis protein BioI of cytochrome P450 family, pimeloyl-ACP producing.
